Diethylstilbestrol
Micropogonias undulatus, Comparative Toxicogenomics Database, MeSH D004054

Diethylstilbestrol binds to protein:
- ESR1, ESR2A, ESR2B (PMID 15001543)
